# ADRB2
Organism: Homo sapiens
Identifier: P07550
Protein name: Beta-2 adrenergic receptor

Regulation collected from pathway and interaction resources:
ARRB2 (Beta-arrestin-2) inhibits ADRB2 [Cellinker, HINT, HPRD, IntAct, Lit-BM-17, SIGNOR, Wang; PMID 22364396, 17148612, 23208550, 27226565, 17666399, 24561123, 24658140, 2163110]
GNAS (Neuroendocrine secretory protein 55) acts on ADRB2 [BioGRID, HINT, Lit-BM-17, connectomeDB2020; PMID 12036966, 15782186, 31740855, 32655881, 38480881, 23798571, 19144685]
GNAS (Protein ALEX) acts on ADRB2 [BioGRID, HINT, Lit-BM-17, connectomeDB2020; PMID 12036966, 15782186, 31740855, 32655881, 38480881, 23798571, 19144685]
GNAS (Guanine nucleotide-binding protein G(s) subunit alpha isoforms short) acts on ADRB2 [BioGRID, HINT, Lit-BM-17, connectomeDB2020; PMID 12036966, 15782186, 31740855, 32655881, 38480881, 23798571, 19144685]
GNAS (Guanine nucleotide-binding protein G(s) subunit alpha isoforms XLas) acts on ADRB2 [BioGRID, HINT, Lit-BM-17, connectomeDB2020; PMID 12036966, 15782186, 31740855, 32655881, 38480881, 23798571, 19144685]
GRK2 (G protein-coupled receptor kinase 2) activates (majority of sources) or inhibits ADRB2 [Cui2007, HINT, HPRD, PhosphoNetworks, PhosphoPoint, PhosphoSite, RLIMS-P, Wang, iPTMnet, phosphoELM; PMID 14654844, 8672451, 8662852, 96278816, 10499588, 23473322, 18056263]
PRKACA (cAMP-dependent protein kinase catalytic subunit alpha) inhibits ADRB2 [CA1, Cui2007, HPRD, InnateDB, PhosphoSite, Wang, iPTMnet, phosphoELM; PMID 2987243, 10753752, 11146000, 24003153, 27481942, 27646272, 9461522]
NHERF1 (Na(+)/H(+) exchange regulatory cofactor NHE-RF1) activates ADRB2 [BioGRID, CA1, Cui2007, DOMINO, ELM, HINT, HPRD, InnateDB, LMPID, Lit-BM-17, PDZBase, SIGNOR, SPIKE, Wang; PMID 11882663, 9560162, 9671706, 10499588, 15452121, 11526121]
EIF2AK2 (Interferon-induced, double-stranded RNA-activated protein kinase) acts on ADRB2 [Kinexus; PMID 11152499, 11337501, 16179259, 16373505, 9528799]
GRK5 (G protein-coupled receptor kinase 5) activates ADRB2 [Cellinker, HINT, HPRD, PhosphoNetworks, PhosphoPoint, PhosphoSite, RLIMS-P, SIGNOR, Wang, iPTMnet, phosphoELM; PMID 28431242, 8662852, 8672451, 96278816, 9516468]
INSR (Insulin receptor) inhibits ADRB2 [Cellinker, HPRD, HPRD-phos, NetworKIN, PhosphoPoint, PhosphoSite, SIGNOR, iPTMnet, phosphoELM; PMID 28256297, 8557631, 17570479, 8521811, 8910597]
IGF1R (Insulin-like growth factor 1 receptor) acts on ADRB2 [HPRD, NetworKIN, PhosphoNetworks, PhosphoPoint, PhosphoSite, iPTMnet, phosphoELM; PMID 17570479, 8521811, 8557631, 8910597]
PRKCD (Protein kinase C delta type) inhibits ADRB2 [HPRD, HPRD-phos, PhosphoPoint, PhosphoSite, SIGNOR, iPTMnet, phosphoELM; PMID 1848190, 11146000, 11809767, 8083204]
GRK6 (G protein-coupled receptor kinase 6) activates ADRB2 [BioGRID, HINT, HPRD, Lit-BM-17, PhosphoPoint, PhosphoSite, Wang, iPTMnet, phosphoELM; PMID 9819198, 24561123, 8672451]
PAK1 (Serine/threonine-protein kinase PAK 1) acts on ADRB2 [Kinexus; PMID 11134074, 14500679, 18427546]
AKT1 (RAC-alpha serine/threonine-protein kinase) inhibits ADRB2 [HPRD, Kinexus, PhosphoSite, SIGNOR, iPTMnet, phosphoELM; PMID 9032240, 11809767]
ARRB1 (Beta-arrestin-1) inhibits ADRB2 [CA1, Cui2007, HPRD, Wang; PMID 11171997, 16407241]
ATM (Serine-protein kinase ATM) acts on ADRB2 [NetworKIN, SPIKE; PMID 17570479, 17525332]
HSPA8 (Heat shock cognate 71 kDa protein) acts on ADRB2 [CellTalkDB, InnateDB, Reactome; PMID 32196115, 23798571]
NHERF2 (Na(+)/H(+) exchange regulatory cofactor NHE-RF2) acts on ADRB2 [HPRD, InnateDB, PDZBase; PMID 9671706, 23798571]
PRKG1 (cGMP-dependent protein kinase 1) acts on ADRB2 [Kinexus, NetworKIN; PMID 10805734, 17570479]
SRC (Proto-oncogene tyrosine-protein kinase Src) acts on ADRB2 [HPRD, InnateDB, IntAct, PhosphoPoint, SPIKE; PMID 11013230, 17170700]
ACTR2 (Actin-related protein 2) acts on ADRB2 [CellTalkDB, Reactome; PMID 32196115]
ADCYAP1 (Pituitary adenylate cyclase-activating polypeptide) acts on ADRB2 [CellTalkDB, Reactome; PMID 32196115]
ADM (Pro-adrenomedullin) acts on ADRB2 [CellTalkDB, Reactome; PMID 32196115]
ADM2 (Protein ADM2) acts on ADRB2 [CellTalkDB, Reactome; PMID 32196115]
APOB (Apolipoprotein B-100) acts on ADRB2 [CellTalkDB, Reactome; PMID 32196115]
ARPC5 (Actin-related protein 2/3 complex subunit 5) acts on ADRB2 [CellTalkDB, Reactome; PMID 32196115]
AURKA (Aurora kinase A) acts on ADRB2 [Kinexus; PMID 15611664]
AVP (Vasopressin-neurophysin 2-copeptin) acts on ADRB2 [CellTalkDB, Reactome; PMID 32196115]
CALCA (Calcitonin) acts on ADRB2 [CellTalkDB, Reactome; PMID 32196115]
CALCA (Calcitonin gene-related peptide 1) acts on ADRB2 [CellTalkDB, Reactome; PMID 32196115]
CALCB (Calcitonin gene-related peptide 2) acts on ADRB2 [CellTalkDB, Reactome; PMID 32196115]
CDK5 (Cyclin-dependent kinase 5) acts on ADRB2 [Kinexus; PMID 15542607]
CGA (Glycoprotein hormones alpha chain) acts on ADRB2 [CellTalkDB, Reactome; PMID 32196115]
CRH (Corticotropin-releasing hormone) acts on ADRB2 [CellTalkDB, Reactome; PMID 32196115]
CSK (Tyrosine-protein kinase CSK) acts on ADRB2 [HPRD, PhosphoPoint; PMID 11278940]
DBH+SLC18A1 complex acts on ADRB2 [CellChatDB, CellPhoneDB; PMID 29733063]
DBH+SLC18A2 complex acts on ADRB2 [CellChatDB, CellPhoneDB; PMID 29733063]
DBH+SLC6A2 complex acts on ADRB2 [CellChatDB, CellPhoneDB; PMID 29733063]
EGF (Pro-epidermal growth factor) acts on ADRB2 [CellTalkDB, Reactome; PMID 32196115]
EGFR (Epidermal growth factor receptor) acts on ADRB2 [Cellinker; PMID 30543635]
EGLN3 (Prolyl hydroxylase EGLN3) activates ADRB2 [SIGNOR; PMID 19584355]
EZH2 (Histone-lysine N-methyltransferase EZH2) inhibits ADRB2 [SPIKE; PMID 20574448]
FSHB (Follitropin subunit beta) acts on ADRB2 [CellTalkDB, Reactome; PMID 32196115]
GCG (Pro-glucagon) acts on ADRB2 [CellTalkDB, Reactome; PMID 32196115]
GHRH (Somatoliberin) acts on ADRB2 [CellTalkDB, Reactome; PMID 32196115]
GIP (Gastric inhibitory polypeptide) acts on ADRB2 [CellTalkDB, Reactome; PMID 32196115]
IAPP (Islet amyloid polypeptide) acts on ADRB2 [CellTalkDB, Reactome; PMID 32196115]
IL1B (Interleukin-1 beta) acts on ADRB2 [CellTalkDB, EMBRACE, Fantom5, HPRD, Ramilowski2015, iTALK; PMID 11238007]
INSL3 (Insulin-like 3) acts on ADRB2 [CellTalkDB, Reactome; PMID 32196115]
JAK2 (Tyrosine-protein kinase JAK2) acts on ADRB2 [Kinexus; PMID 17726028]
KDR (Vascular endothelial growth factor receptor 2) acts on ADRB2 [Cellinker; PMID 30956148]
LHB (Lutropin subunit beta) acts on ADRB2 [CellTalkDB, Reactome; PMID 32196115]
MAPKAPK2 (MAP kinase-activated protein kinase 2) acts on ADRB2 [Kinexus; PMID 18695677]
MOS (Proto-oncogene serine/threonine-protein kinase mos) acts on ADRB2 [Kinexus; PMID 9632642]
NPS (Neuropeptide S) acts on ADRB2 [CellTalkDB, Reactome; PMID 32196115]
NPY (Pro-neuropeptide Y) acts on ADRB2 [CellCall, Cellinker; PMID 8190350]
OSR1 (Protein odd-skipped-related 1) acts on ADRB2 [Kinexus; PMID 14707132]
PDK1 ([Pyruvate dehydrogenase (acetyl-transferring)] kinase isozyme 1, mitochondrial) acts on ADRB2 [HPRD, Kinexus, PhosphoSite, phosphoELM; PMID 11134074]
PNMT+SLC18A1 complex acts on ADRB2 [CellChatDB, CellPhoneDB; PMID 29733063]
PNMT+SLC18A2 complex acts on ADRB2 [CellChatDB, CellPhoneDB; PMID 29733063]
POMC (Pro-opiomelanocortin) acts on ADRB2 [CellTalkDB, Reactome; PMID 32196115]
PRKACB (cAMP-dependent protein kinase catalytic subunit beta) acts on ADRB2 [NetworKIN, Wang; PMID 17570479]
PRKCA (Protein kinase C alpha type) acts on ADRB2 [NetworKIN, PhosphoPoint; PMID 17570479]
PTH (Parathyroid hormone) acts on ADRB2 [CellTalkDB, Reactome; PMID 32196115]
PTH2 (Tuberoinfundibular peptide of 39 residues) acts on ADRB2 [CellTalkDB, Reactome; PMID 32196115]
PTHLH (Parathyroid hormone-related protein) acts on ADRB2 [CellTalkDB, Reactome; PMID 32196115]
RLN2 (Prorelaxin H2) acts on ADRB2 [CellTalkDB, Reactome; PMID 32196115]
RLN3 (Relaxin-3) acts on ADRB2 [CellTalkDB, Reactome; PMID 32196115]
SCT (Secretin) acts on ADRB2 [CellTalkDB, Reactome; PMID 32196115]
STK10 (Serine/threonine-protein kinase 10) acts on ADRB2 [Kinexus; PMID 15611664]
TF (Serotransferrin) acts on ADRB2 [CellTalkDB, Reactome; PMID 32196115]
TGFBR2 (TGF-beta receptor type-2) acts on ADRB2 [Kinexus; PMID 8947046]
TSHB (Thyrotropin subunit beta) acts on ADRB2 [CellTalkDB, Reactome; PMID 32196115]
VIP (VIP peptides) acts on ADRB2 [CellTalkDB, Reactome; PMID 32196115]
WNT5A (Protein Wnt-5a) acts on ADRB2 [CellTalkDB, Reactome; PMID 32196115]
Signalling regulators without a cited paper, each activates ADRB2: DBH [HPMR, Wang]; ELANE [Cui2007, Wang]; GRK1, GRK4, GRK7 [PhosphoSite, Wang, phosphoELM]; GRK3 [PhosphoSite, Wang, iPTMnet, phosphoELM]
Signalling regulators without a cited paper, each acts on ADRB2: MKNK2 [PhosphoSite, phosphoELM]; PNMT [CellPhoneDB]; PRKX, PRKY [HPRD, PhosphoSite, phosphoELM]; RPS27A, UBA52, UBB, UBC [Reactome]
AR (Androgen receptor) induces transcription of ADRB2 [ExTRI, HTRIdb; PMID 9855630, 20610535]
CEBPA (CCAAT/enhancer-binding protein alpha) represses transcription of ADRB2 [ExTRI, NTNU.Curated; PMID 8855951]
EZH2 (Histone-lysine N-methyltransferase EZH2) represses transcription of ADRB2 [ExTRI, TRRUST; PMID 17996646]
hsa-miR-16 targets the mRNA of ADRB2 [miRTarBase; PMID 33920233]
5816 acts on ADRB2 [Guide2Pharma; PMID 14730417, 2849109, 9295336]
439260 acts on ADRB2 [Guide2Pharma; PMID 14730417, 2849109]
951 acts on ADRB2 [Guide2Pharma; PMID 15102946]
Phosphorylation at Tyr132 by IGF1R [HPRD, KEA, PhosphoNetworks, PhosphoSite, phosphoELM; PMID 17570479, 8557631, 8910597]; INSR [HPRD, KEA, PhosphoSite, SIGNOR, phosphoELM; PMID 8557631, 8910597]
Phosphorylation at Tyr141 by INSR [HPRD, KEA, PhosphoSite, SIGNOR, phosphoELM; PMID 8557631, 17570479, 8521811, 8910597]; IGF1R [HPRD, KEA, PhosphoNetworks, PhosphoSite, phosphoELM; PMID 8521811, 8557631, 8910597]
Phosphorylation at Ser165 by TGFBR2 [KEA; PMID 8947046]
Phosphorylation at Ser204 by AKT1 [KEA; PMID 9032240]
Phosphorylation at Ser261 by PRKCD [HPRD, KEA, PhosphoSite, SIGNOR; PMID 1848190]; PRKACA [PhosphoSite]
Phosphorylation at Ser262 by PRKCD [HPRD, KEA, PhosphoSite, SIGNOR, phosphoELM; PMID 1848190, 11146000, 8083204]; PRKACA [HPRD, PhosphoSite, phosphoELM]; PRKX [HPRD, PhosphoSite, phosphoELM]; PRKY [HPRD, PhosphoSite, phosphoELM]
Phosphorylation at Ser345 by PRKCD [HPRD, KEA, PhosphoSite, SIGNOR, phosphoELM; PMID 1848190, 11146000, 8083204]; AKT1 [SIGNOR; PMID 11809767]; PRKACA [HPRD, PhosphoSite, phosphoELM]; PRKX [HPRD, PhosphoSite, phosphoELM]; PRKY [HPRD, PhosphoSite, phosphoELM]
Phosphorylation at Ser346 by PRKCD [HPRD, KEA, PhosphoSite, SIGNOR, phosphoELM; PMID 1848190, 11146000, 11809767, 8083204]; AKT1 [HPRD, PhosphoSite, SIGNOR, phosphoELM; PMID 11809767]; PRKACA [HPRD, PhosphoSite, phosphoELM]; PRKX [HPRD, PhosphoSite, phosphoELM]; PRKY [HPRD, PhosphoSite, phosphoELM]; PDK1 [HPRD, PhosphoSite, phosphoELM]
Phosphorylation at Tyr350 by IGF1R [KEA; PMID 17570479, 8521811, 8557631]; INSR [HPRD, KEA, PhosphoSite, SIGNOR; PMID 8557631, 8521811]
Phosphorylation at Tyr354 by INSR [HPRD, KEA, PhosphoSite, SIGNOR; PMID 8557631, 17570479, 8521811]; IGF1R [KEA; PMID 8521811, 8557631]
Phosphorylation at Ser355 by GRK2 [PhosphoNetworks, PhosphoSite, RLIMS-P, phosphoELM; PMID 18056263]; GRK5 [PhosphoSite, phosphoELM]; GRK6 [PhosphoSite, phosphoELM]; GRK3 [PhosphoSite, phosphoELM]; GRK4 [PhosphoSite, phosphoELM]; GRK1 [PhosphoSite, phosphoELM]; GRK7 [PhosphoSite, phosphoELM]; MKNK2 [PhosphoSite, phosphoELM]
Phosphorylation at Ser356 by GRK2 [PhosphoSite, RLIMS-P, phosphoELM; PMID 18056263]; GRK5 [PhosphoSite, phosphoELM]; GRK6 [PhosphoSite, phosphoELM]; GRK3 [PhosphoSite, phosphoELM]; GRK4 [PhosphoSite, phosphoELM]; GRK1 [PhosphoSite, phosphoELM]; GRK7 [PhosphoSite, phosphoELM]; MKNK2 [PhosphoSite, phosphoELM]
Hydroxylation at Pro382 by EGLN3 [SIGNOR; PMID 19584355]
Phosphorylation at Thr384 by GRK2 [HPRD, KEA, PhosphoNetworks, PhosphoSite, phosphoELM; PMID 8662852, 96278816]; GRK5 [HPRD, KEA, PhosphoSite, SIGNOR, phosphoELM; PMID 8662852, 96278816]
Phosphorylation at Thr393 by GRK5 [HPRD, KEA, PhosphoSite, SIGNOR, phosphoELM; PMID 8662852, 96278816]
Hydroxylation at Pro395 by EGLN3 [SIGNOR; PMID 19584355]
Phosphorylation at Ser396 by GRK2 [HPRD, KEA, PhosphoNetworks, PhosphoSite, phosphoELM; PMID 8662852, 96278816]; GRK5 [HPRD, KEA, PhosphoSite, SIGNOR, phosphoELM; PMID 8662852, 96278816]
Phosphorylation at Ser401 by GRK2 [HPRD, KEA, PhosphoNetworks, PhosphoSite, phosphoELM; PMID 8662852, 96278816]; GRK5 [HPRD, KEA, PhosphoSite, SIGNOR, phosphoELM; PMID 8662852, 96278816]
Phosphorylation at Ser407 by GRK2 [HPRD, KEA, PhosphoSite, phosphoELM; PMID 8662852, 96278816]; GRK5 [HPRD, KEA, PhosphoNetworks, PhosphoSite, SIGNOR, phosphoELM; PMID 8662852, 96278816]
Phosphorylation at Ser411 by GRK5 [HPRD, KEA, PhosphoSite, RLIMS-P, SIGNOR, phosphoELM; PMID 8662852, 96278816, 9516468]; GRK2 [PhosphoSite]
Binding partners, no direction known: ADRB2 [HINT, IntAct, Lit-BM-17; PMID 11278447, 15518545, 17363375, 19763081, 20590567, 21614075]; AGA [Cui2007, Wang]; AKAP12 [BioGRID, HPRD; PMID 9880537, 11309381]; AKAP5 [HPRD, InnateDB; PMID 10753752]; ARRDC3 [BioGRID, HINT, IntAct, Lit-BM-17; PMID 25220262, 23208550, 23236378, 27226565, 20559325, 21982743]; EIF2B1 [HPRD, InnateDB, SPIKE; PMID 9235896, 17145710]; GNB1 [HINT, Lit-BM-17, Wang; PMID 15782186, 31740855, 38480881, 23798571]; GPRASP1 [HPRD, InnateDB; PMID 15452121]; HTR4 [HPRD, SPIKE; PMID 15896782]; KCNJ6 [HINT, HPRD, InnateDB; PMID 12297500, 28298427]; KCTD13 [HINT, Lit-BM-17; PMID 24561123, 28298427]; OPRD1 [HPRD, InnateDB, Lit-BM-17; PMID 11278447]; RACK1 [InnateDB, Lit-BM-17; PMID 23798571, 24561123]; RAN [InnateDB, Lit-BM-17; PMID 23798571, 24561123]; VCP [BioGRID, InnateDB; PMID 27887991, 23798571]

Intercellular roles and location: adhesion, cell adhesion, cell surface, extracellular, intracellular, plasma membrane, plasma membrane transmembrane, receptor, transmembrane
SIGNOR pathways: GPCR_HCC